SynGO synapse annotation of Gabrb1
Organism: Rattus norvegicus
Type: Gene Ontology causal activity model
Rationale: GABA B1 subunit detection in Globus pallidus synapses. 8/9/2017 Pim - Literal "Most synapse-associated GABAB1 immunogold particles (87%) were observed at perisynaptic sites on the presynaptic (17%) or postsynaptic (70%) membrane (Figs. 2A,B, 4A). In contrast, at symmetric synapses, most (90%) synapse-associated GABAB1 immunogold particles were localized in the main body of the synapse (Fig. 2C-E), accounting for 34% on presynaptic and 56% on postsynaptic membrane (Fig. 4A).". Experimental description: p.341: Sprague-Dawley rats (Charles River, Margate, Kent; 200 -250 g) used in the present study were maintained on a 12 hour light/dark cycle with free access to food and water. Environmental conditions for housing of the rats, and all procedures performed on them, were in accordance with the Animals (Scientific Procedures) Act 1986 (UK) and in accordance with the European Communities Council Directive (80/609/EEC). All efforts were made to minimize the suffering of the animals. -- Highlighted 11 Aug 2017
Gene products: Gabrb1

Annotated activities:
1. activity of Gabrb1 [PMID 15174078]
   occurs in: postsynaptic specialization membrane (part of GABA-ergic synapse (part of globus pallidus)) [PMID 15174078]